NR5A1, nuclear receptor subfamily 5, group A, member 1 (Homo sapiens)
============================================================

Lipid-related gene in the LIPID MAPS Proteome Database (LMP002759). Gene ID 2516. UniProt Q13285.

Synonyms: AD4BP; ELP; FTZ1; FTZF1; POF7; SF-1; SF1; SPGF8; SRXY3
Map Location: 9q33
Summary: The protein encoded by this gene is a transcriptional activator involved in sex determination. The encoded protein binds DNA as a monomer. Defects in this gene are a cause of XY sex reversal with or without adrenal failure as well as adrenocortical insufficiency without ovarian defect. [provided by RefSeq, Jul 2008]
Similarity: Belongs to the nuclear hormone receptor family.
Similarity: Contains nuclear receptor DNA-binding domain.
Reactome pathways: Transcriptional regulation of pluripotent stem cells
GO function: chromatin binding (IEA); double-stranded DNA binding (IEA); sequence-specific DNA binding (IEA); sequence-specific DNA binding transcription factor activity (IEA); steroid hormone receptor activity (IEA); zinc ion binding (IEA)
GO process: adrenal gland development (IEA); cell differentiation (IEA); hormone metabolic process (IEA); luteinization (IEA); maintenance of protein location in nucleus (IEA); male gonad development (IEA); multicellular organismal aging (IEA); negative regulation of female gonad development (IEA); positive regulation of male gonad development (IEA); positive regulation of transcription from RNA polymerase II promoter (IEA); tissue development (IEA); transcription from RNA polymerase II promoter (IEA)
GO component: nucleus (IEA)
Domains: Nuclear hormone receptor, ligand-binding; Nuclear hormone receptor, ligand-binding, core; Steroid hormone receptor; Steroidogenic_factor_1; Zinc finger, NHR/GATA-type; Zinc finger, nuclear hormone receptor-type